dTDP-β-L-4-epi-vancosamine biosynthesis

Source: MetaCyc pathway diagram

Identifier: PWY-7440

Processes:
1. H+ + dTTP + α-D-glucopyranose 1-phosphate <=> diphosphate + dTDP-α-D-glucose
   catalysed by: RffH; glucose-1-phosphate thymidylyltransferase; RmlA; JadQ; NovV; OleS; Gtt; RfbA; RfbA (needs or is activated by Mg2+) (inhibited by diphosphate, dTDP-α-D-glucose, UDP-D-glucose, dTDP-β-L-rhamnose); MtmD; DnmL; GerD; MegL
2. dTDP-α-D-glucose => H2O + dTDP-4-dehydro-6-deoxy-α-D-glucopyranose
   catalysed by: RmlB; MtmE; NovT; RavE; DesIV; Gdh (needs or is activated by NAD+); Gdh (needs or is activated by NAD+) (inhibited by dTDP, dTTP); MegM; dTDP-glucose-4,6-dehydratase; JadT; OleE; RfbB (needs or is activated by NAD+) (inhibited by R'C(R)SH, TDP-6-deoxy-D-glucose); dTDP-glucose 4,6-dehydratase; DnmM; GerE; RffG
3. dTDP-4-dehydro-6-deoxy-α-D-glucopyranose => dTDP-2,6-dideoxy-D-glycero-hex-2-enos-4-ulose + H2O + H+
   catalysed by: SpnO; EvaA; JadO; SACE_0717; MegT; MtmV; OleV
4. H+ + dTDP-2,6-dideoxy-D-glycero-hex-2-enos-4-ulose => dTDP-3,4-didehydro-2,6-dideoxy-α-D-glucose
5. dTDP-3,4-didehydro-2,6-dideoxy-α-D-glucose + glu => dTDP-3-amino-4-dehydro-2,3,6-trideoxy-α-D-glucose + 2-oxoglutarate
   catalysed by: EvaB; dTDP-2,6-dideoxy-D-glycero-hex-2-enos-4-ulose transaminase
6. dTDP-3-amino-4-dehydro-2,3,6-trideoxy-α-D-glucose + SAM => H+ + dTDP-2,3,6-trideoxy-3-C-methyl-3-amino-4-dehydro-α-D-glucose + SAH
   catalysed by: EvaC
7. dTDP-2,3,6-trideoxy-3-C-methyl-3-amino-4-dehydro-α-D-glucose => dTDP-2,3,6-trideoxy-3-C-methyl-3-amino-4-dehydro-α-D-gulose
   catalysed by: EvaD
8. dTDP-2,3,6-trideoxy-3-C-methyl-3-amino-4-dehydro-α-D-gulose + NADPH + H+ => dTDP-β-L-4-epi-vancosamine + NADP+
   catalysed by: EvaE
